S-Glutathionyl-L-cysteine + Sulfate <=> S-Sulfo-L-cysteine + Glutathione
KEGG reaction R04860

Equation:
S-Glutathionyl-L-cysteine + Sulfate <=> S-Sulfo-L-cysteine + Glutathione

Compounds:
  Glutathione (C00051, C10H17N3O6S)
  Sulfate (C00059, H2SO4)
  S-Glutathionyl-L-cysteine (C05526, C13H22N4O8S2)
  S-Sulfo-L-cysteine (C05824, C3H7NO5S2)

Substrate-product pairs:
  Glutathione / S-Glutathionyl-L-cysteine (RC00011)
  Sulfate / S-Sulfo-L-cysteine (RC02863)

Pathways:
  Cysteine and methionine metabolism (map00270)
  Metabolic pathways (map01100)

Enzymes:
  glutathione---CoA-glutathione transhydrogenase (EC 1.8.4.3)

Comment:
  incomplete reaction
